Idealized primordial metabolism for a hydrogenotrophic acetogen (see text)
Older Than Genes: The Acetyl CoA Pathway and Origins. William F. Martin. Front Microbiol. 2020;11:817. PMC7325901, F5

Idealized primordial metabolism for a hydrogenotrophic acetogen (see text). The carbon pathways are taken from Figure 6 of ; the amino acid biosynthetic families are taken from ; the energy investment (dotted arrows at top) is taken from ; the 24:1 carbon ratio for energy metabolism versus cell mass accumulation is taken from ; the ATP per acetate is taken from ). For fairness, also reported that 0.3 mol of the carbon was unrecovered, which is neglected here. Numbers next to arrows in carbon pathways are from and indicate the approximate percentage of flux. Relative width of carbon flux arrows is drawn roughly to scale, including the large gray arrow at left, to underscore the relative flux of material through the cell (large) versus the residue that remains (small). The acetyl CoA pathway roughly as indicated in resides within the large gray arrow and is not shown in detail.
